Possible Homo sapiens genes, matched automatically to the figure's text: STARD3, TFEB, MCOLN1

Caption: Proposed mechanisms involved in lutein-mediated hepatoprotective effects. We propose that independent of its antioxidant and antiapoptotic activity, lutein stimulates LD autophagy in the liver, reducing their accumulation and improving steatosis. This action is mediated through the activation of TFEB. Given lutein’s hydrophobic nature as a carotenoid, an intracellular transporter is required to exert its activity within the cell. We propose that STARD3 serves as this transporter. 1) To enter the cell, lutein in lipoproteins, primarily QM and HDL, binds to their transporters on the hepatocyte membrane (SRBI, LDLR, LRP1). 2) Additionally, lutein may directly enter the cell by binding to STARD3 on the plasma membrane. 3) Once inside the cell, lutein bound to STARD3 would directly or indirectly interact with TFEB, mediating its activation. 4) Another pathway for lutein entry involves endosomal uptake, where it binds to STARD3 in the lysosome, activating TFEB via the MCOLN1/Ca2+/calcineurina pathway
Paper: Correction: Exploring the lutein therapeutic potential in steatotic liver disease: mechanistic insights and future directions. Elisa Balboa, et al. Front Pharmacol. 2025;16(NA). PMC12238716, F2
Pathway figure: Proposed mechanisms involved in lutein-mediated hepatoprotective effects
